OptFlux repository model iYali4: Transport, Golgi membrane
Organism: Yarrowia lipolytica CLIB122
6 reactions.

- H2O_H2O [cytoplasm] <=> H2O_H2O [Golgi membrane]. H2O transport, cytoplasm-Golgi membrane, no gene assigned.
- phosphate_H3O4P [cytoplasm] <=> phosphate_H3O4P [Golgi membrane]. phosphate transport, cytoplasm-Golgi membrane, no gene assigned.
- H+_p+1 [cytoplasm] <=> H+_p+1 [Golgi membrane]. H+ transport, cytoplasm-Golgi membrane, no gene assigned.
- carbon dioxide_CO2 [cytoplasm] <=> carbon dioxide_CO2 [Golgi membrane]. carbon dioxide transport, cytoplasm-Golgi membrane, no gene assigned.
- ATP_C10H16N5O13P3 [cytoplasm] <=> ATP_C10H16N5O13P3 [Golgi membrane]. ATP transport, cytoplasm-Golgi membrane, no gene assigned.
- ADP_C10H15N5O10P2 [cytoplasm] <=> ADP_C10H15N5O10P2 [Golgi membrane]. ADP transport, cytoplasm-Golgi membrane, no gene assigned.